Reversible phosphorylation of cytosolic nucleoside monophosphates by adenylate kinase 1
Signed pathway graph from Reactome. Organism: Homo sapiens.

- AK1 activates or gives rise to (+) ADP; AMP; ATP; dADP
- AMP activates or gives rise to (+) ADP
- ADP activates or gives rise to (+) AMP; dAMP; ATP
- ATP activates or gives rise to (+) ADP; dADP
- dADP activates or gives rise to (+) dAMP; ATP
- dAMP activates or gives rise to (+) ADP; dADP

Genes (1): AK1